Type: protein
Organism: Homo sapiens

Curated causal relations that act on it:
1. SMAD1 (SMAD family member 1) up-regulates the quantity of [this protein] by transcriptional regulation.
  Evidence (PMID 22219353; Mus musculus): Chromatin immunoprecipitation (ChIP) revealed a subset of the BIG (BMP4 induced genes) signature, including Satb2, Smad6, Hand1, Gadd45γ and Gata3, that was bound by Smad1/5 in the developing mandible, revealing direct Smad-mediated regulation
2. SMAD5 (SMAD family member 5) up-regulates the quantity of [this protein] by transcriptional regulation.
  Evidence (PMID 22219353; Mus musculus): Chromatin immunoprecipitation (ChIP) revealed a subset of the BIG (BMP4 induced genes) signature, including Satb2, Smad6, Hand1, Gadd45γ and Gata3, that was bound by Smad1/5 in the developing mandible, revealing direct Smad-mediated regulation

Regulated entity: GADD45G
Identifier: O95257
Protein name: Growth arrest and DNA damage-inducible protein GADD45 gamma